Organism: Pseudomonas aeruginosa PAO1
Source: PAMDB

Proteins:
Glucokinase (glk, PA3193); Glucose-1-phosphate thymidylyltransferase 1 (rmlA1, PA5163); Inositol-1-monophosphatase (suhB, PA3818); Phosphoglucomutase (pgm, PA5131); dTDP-4-dehydrorhamnose 3,5-epimerase (rfbC, PA5164); dTDP-4-dehydrorhamnose reductase (rfbD, PA5162); dTDP-glucose 4,6-dehydratase 1 (rfbB, PA5161)

Metabolites:
4,6-Dideoxy-4-oxo-dTDP-D-glucose; ADP; Adenosine triphosphate; D-Glucose; Deoxythymidine diphosphate-L-rhamnose; Glucose 1-phosphate; Glucose 6-phosphate; Hydrogen ion; Inositol; Myoinositol; NADP; NADPH; Phosphate; Pyrophosphate; Thymidine 5'-triphosphate; Water; dTDP-4-Dehydro-6-deoxy-L-mannose; dTDP-D-Glucose

Pathway: Streptomycin biosynthesis (pae00521)